ADAP, AP2-like ethylene-responsive transcription factor (Arabidopsis thaliana)
============================================================

Lipid-related gene in the LIPID MAPS Proteome Database (LMP009868). Gene ID 838176. UniProt Q94AN4.

Synonyms: ARIA-interacting double AP2 domain protein; T24D18.16; T24D18_16
Alternate names: AP2-like ethylene-responsive transcription factor
Summary: Encodes ADAP, an AP2-domain protein that interacts with ARIA. ADAP is a positive regulator of the ABA response and is also involved in regulating seedling growth.
Function: Probably acts as a transcriptional activator. Binds to the GCC-box pathogenesis-related promoter element. May be involved in the regulation of gene expression by stress factors and by components of stress signal transduction pathways (By similarity). {ECO:0000250}.
Similarity: Belongs to the AP2/ERF transcription factor family. AP2 subfamily. {ECO:0000305}.
Similarity: Contains 2 AP2/ERF DNA-binding domains. {ECO:0000255 PROSITE-ProRule:PRU00366}.
Subcellular Location: Nucleus {ECO:0000305}.
GO function: DNA binding (IEA); sequence-specific DNA binding RNA polymerase II transcription factor activity (IPI); sequence-specific DNA binding transcription factor activity (ISS)
GO process: ethylene-activated signaling pathway (IEA); negative regulation of seed germination (IMP); positive regulation of cutin biosynthetic process (IGI); positive regulation of fatty acid biosynthetic process (IMP); regulation of growth (IMP); regulation of transcription from RNA polymerase II promoter (IPI); response to abscisic acid (IMP); response to salt stress (IMP); response to water deprivation (IMP); transcription from RNA polymerase II promoter (IPI)
GO component: nucleus (IEA)
Domains: AP2/ERF domain; DNA-binding domain